# PAX2/TLE4
Type: complex
Organism: Homo sapiens
Identifier: SIGNOR-C152
Members: PAX2, TLE4

Curated causal relations that act on it:
- PAX2 (Paired box protein Pax-2) is a component of PAX2/TLE4 (complex).
  Evidence (PMID 16631587; Homo sapiens): Several Pax proteins are able to interact with groucho (TLE) family members. Recruitment of the groucho-related protein TLE4 may be involved in converting Pax2 into a transcriptional repressor of Wt1.
- TLE4 (Transducin-like enhancer protein 4) is a component of PAX2/TLE4 (complex).
  Evidence (PMID 16631587; Homo sapiens): Several Pax proteins are able to interact with groucho (TLE) family members. Recruitment of the groucho-related protein TLE4 may be involved in converting Pax2 into a transcriptional repressor of Wt1.